NFE2: innate immunity interactions
Curated in InnateDB. Organism: Homo sapiens.

NFE2 interacts with ITCH (physical association). two hybrid, PMID 11318614; far western blotting, PMID 11318614; affinity chromatography technology, PMID 18718448
NFE2 interacts with MAPK8 (physical association). affinity chromatography technology, epithelial cell, embryonic kidney cell line, PMID 19966288
NFE2 interacts with MAPK9 (physical association). affinity chromatography technology, epithelial cell, embryonic kidney cell line, PMID 19966288
Phosphorylation of NFE2 by MAPK8 (phosphorylation reaction; NFE2 as enzyme target, MAPK8 as enzyme). in-gel kinase assay, PMID 19966288